Protein pupylation in Bifidobacterium longum (strain DJO10A)

Class: Protein modification

Member: Pup--protein ligase, gene pafA (BLD_1975), UniProt B3DRN8, EC 6.3.1.19
  ATP + [prokaryotic ubiquitin-like protein]-L-glutamate + [protein]-L-lysine = ADP + phosphate + N(6)-([prokaryotic ubiquitin-like protein]-gamma-L-glutamyl)-[protein]-L-lysine.
  Function: Catalyzes the covalent attachment of the prokaryotic ubiquitin-like protein modifier Pup to the proteasomal substrate proteins, thereby targeting them for proteasomal degradation. This tagging system is termed pupylation. The ligation reaction involves the side-chain carboxylate of the C-terminal glutamate of Pup and the side-chain amino group of a substrate lysine.
  Evidence for the pathway: by sequence model
